Curated chemical-gene interactions, Comparative Toxicogenomics Database
Organism: Mus musculus

Effects on cell and tissue processes:
- [bisphenol F affects alkaloid metabolic process] which results in increased abundance of the compound, in Liver (PMID 38685157)

Compound: cepharadione A (MeSH C488889)
